Data on one enzyme class from the literature (BRENDA) (part 3 of 6)
IC50 in Homo sapiens: 0.000695 mM for [4-(1H-imidazol-1-ylmethyl)phenyl]methanol (inhibition of CYP11B1, pH not specified in the publication, temperature not specified in the publication) [Roumen 2010]; 0.000709 mM for 1-(4-fluorobenzyl)-1H-imidazole (inhibition of CYP11B1, pH not specified in the publication, temperature not specified in the publication) [Roumen 2010]; 0.000815 mM for 1-(3-fluorobenzyl)-1H-imidazole (inhibition of CYP11B2, pH not specified in the publication, temperature not specified in the publication) [Roumen 2010]; 0.001 mM for 1-(4-chlorobenzyl)-1H-imidazole (above, inhibition of CYP11B1, pH not specified in the publication, temperature not specified in the publication) [Roumen 2010]; 0.001 mM for 1-(3-cyanobenzyl)-1H-imidazole (above, inhibition of CYP11B1, pH not specified in the publication, temperature not specified in the publication) [Roumen 2010]; 0.001 mM for 1-(4-chlorobenzyl)-1H-imidazole (above, inhibition of CYP11B2, pH not specified in the publication, temperature not specified in the publication) [Roumen 2010]; 0.001 mM for [4-(1H-imidazol-1-ylmethyl)phenyl]methanol (above, inhibition of CYP11B2, pH not specified in the publication, temperature not specified in the publication) [Roumen 2010]; 0.001 mM for 1-(4-aminobenzyl)-1H-imidazole (above, inhibition of CYP11B2, pH not specified in the publication, temperature not specified in the publication) [Roumen 2010]; 0.001 mM for 1-(3-cyanobenzyl)-1H-imidazole (above, inhibition of CYP11B2, pH not specified in the publication, temperature not specified in the publication) [Roumen 2010]; 0.001174 mM for [3-(1H-imidazol-1-ylmethyl)phenyl]methanol (inhibition of CYP11B2, pH not specified in the publication, temperature not specified in the publication) [Roumen 2010]; 0.001799 mM for 1-(4-fluorobenzyl)-1H-imidazole (inhibition of CYP11B2, pH not specified in the publication, temperature not specified in the publication) [Roumen 2010]; 0.0000002 mM for 8-(isoquinolin-4-yl)-1,2,5,6-tetrahydro-4H-pyrrolo[3,2,1-ij]quinolin-4-one (inhibition of CYP11B1, pH not specified in the publication, temperature not specified in the publication) [Lucas 2011]; 0.0000002 mM for 9-[6-(isoquinolin-4-yl)pyridin-3-yl]-2,3,6,7-tetrahydro-1H,5H-pyrido[3,2,1-ij]quinolin-5-one (inhibition of CYP11B1, pH not specified in the publication, temperature not specified in the publication) [Lucas 2011]; 0.0000006 mM for 8-(5-methoxypyridin-3-yl)-1,2,5,6-tetrahydro-4H-pyrrolo[3,2,1-ij]quinolin-4-one (inhibition of CYP11B1, pH not specified in the publication, temperature not specified in the publication) [Lucas 2011]
IC50 in Homo sapiens: 0.0000007 mM for 8-[5-(2-fluorophenyl)pyridin-3-yl]-1,2,5,6-tetrahydro-4H-pyrrolo[3,2,1-ij]quinolin-4-one (inhibition of CYP11B1, pH not specified in the publication, temperature not specified in the publication) [Lucas 2011]; 0.0000009 mM for 9-(5-methoxypyridin-3-yl)-2,3,6,7-tetrahydro-1H,5H-pyrido[3,2,1-ij]quinolin-5-one (inhibition of CYP11B1, pH not specified in the publication, temperature not specified in the publication) [Lucas 2011]; 0.0000009 mM for 8-[5-(4-fluorophenyl)pyridin-3-yl]-1,2,5,6-tetrahydro-4H-pyrrolo[3,2,1-ij]quinolin-4-one (inhibition of CYP11B1, pH not specified in the publication, temperature not specified in the publication) [Lucas 2011]; 0.000001 mM for 8-(5-ethoxypyridin-3-yl)-1,2,5,6-tetrahydro-4H-pyrrolo[3,2,1-ij]quinolin-4-one (inhibition of CYP11B1, pH not specified in the publication, temperature not specified in the publication) [Lucas 2011]; 0.0000011 mM for 8-(pyridin-3-yl)-1,2,5,6-tetrahydro-4H-pyrrolo[3,2,1-ij]quinolin-4-one (inhibition of CYP11B1, pH not specified in the publication, temperature not specified in the publication) [Lucas 2011]; 0.0000012 mM for 8-[5-(3-hydroxyphenyl)pyridin-3-yl]-1,2,5,6-tetrahydro-4H-pyrrolo[3,2,1-ij]quinolin-4-one (inhibition of CYP11B1, pH not specified in the publication, temperature not specified in the publication) [Lucas 2011]; 0.0000012 mM for 8-(pyridin-3-yl)-1,2,5,6-tetrahydro-4H-pyrrolo[3,2,1-ij]quinoline-4-thione (inhibition of CYP11B1, pH not specified in the publication, temperature not specified in the publication) [Lucas 2011]; 0.0000013 mM for 8-(5-phenylpyridin-3-yl)-1,2,5,6-tetrahydro-4H-pyrrolo[3,2,1-ij]-quinolin-4-one (inhibition of CYP11B1, pH not specified in the publication, temperature not specified in the publication) [Lucas 2011]; 0.0000014 mM for 8-[5-(3-fluorophenyl)pyridin-3-yl]-1,2,5,6-tetrahydro-4H-pyrrolo[3,2,1-ij]quinolin-4-one (inhibition of CYP11B1, pH not specified in the publication, temperature not specified in the publication) [Lucas 2011]; 0.0000014 mM for 8-[5-(4-methoxyphenyl)pyridin-3-yl]-1,2,5,6-tetrahydro-4H-pyrrolo[3,2,1-ij]quinolin-4-one (inhibition of CYP11B1, pH not specified in the publication, temperature not specified in the publication) [Lucas 2011]; 0.0000022 mM for 8-[5-(propan-2-yloxy)pyridin-3-yl]-1,2,5,6-tetrahydro-4H-pyrrolo[3,2,1-ij]quinolin-4-one (inhibition of CYP11B1, pH not specified in the publication, temperature not specified in the publication) [Lucas 2011]; 0.0000023 mM for 8-[5-(3,4-difluorophenyl)pyridin-3-yl]-1,2,5,6-tetrahydro-4H-pyrrolo[3,2,1-ij]quinolin-4-one (inhibition of CYP11B1, pH not specified in the publication, temperature not specified in the publication) [Lucas 2011]
IC50 in Homo sapiens: 0.0000024 mM for 9-(pyridin-3-yl)-1,2,6,7-tetrahydro-5H-pyrido[ 3,2,1-ij]quinolin-3-one (inhibition of CYP11B1, pH not specified in the publication, temperature not specified in the publication) [Lucas 2011]; 0.0000024 mM for 8-[5-(2-methoxyphenyl)pyridin-3-yl]-1,2,5,6-tetrahydro-4H-pyrrolo[3,2,1-ij]quinolin-4-one (inhibition of CYP11B1, pH not specified in the publication, temperature not specified in the publication) [Lucas 2011]; 0.0000036 mM for 8-[5-(2,5-difluorophenyl)pyridin-3-yl]-1,2,5,6-tetrahydro-4H-pyrrolo[3,2,1-ij]quinolin-4-one (inhibition of CYP11B1, pH not specified in the publication, temperature not specified in the publication) [Lucas 2011]; 0.0000043 mM for 8-(5-hydroxypyridin-3-yl)-1,2,5,6-tetrahydro-4H-pyrrolo[3,2,1-ij]quinolin-4-one (inhibition of CYP11B1, pH not specified in the publication, temperature not specified in the publication) [Lucas 2011]; 0.0000044 mM for 8-(5-fluoropyridin-3-yl)-1,2,5,6-tetrahydro-4H-pyrrolo[3,2,1-ij]quinolin-4-one (inhibition of CYP11B1, pH not specified in the publication, temperature not specified in the publication) [Lucas 2011]; 0.0000046 mM for 8-[5-(3-methoxyphenyl)pyridin-3-yl]-1,2,5,6-tetrahydro-4H-pyrrolo[3,2,1-ij]quinolin-4-one (inhibition of CYP11B1, pH not specified in the publication, temperature not specified in the publication) [Lucas 2011]; 0.0000059 mM for 8-[5-(trifluoromethyl)pyridin-3-yl]-1,2,5,6-tetrahydro-4H-pyrrolo[3,2,1-ij]quinolin-4-one (inhibition of CYP11B1, pH not specified in the publication, temperature not specified in the publication) [Lucas 2011]; 0.000013 mM for 8-(isoquinolin-4-yl)-1,2,5,6-tetrahydro-4H-pyrrolo[3,2,1-ij]quinolin-4-one (inhibition of CYP11B2, pH not specified in the publication, temperature not specified in the publication) [Lucas 2011]; 0.000016 mM for 8-[5-[3-(trifluoromethoxy)phenyl]pyridin-3-yl]-1,2,5,6-tetrahydro-4H-pyrrolo[3,2,1-ij]quinolin-4-one (inhibition of CYP11B1, pH not specified in the publication, temperature not specified in the publication) [Lucas 2011]; 0.000018 mM for 8-[5-(3,5-difluorophenyl)pyridin-3-yl]-1,2,5,6-tetrahydro-4H-pyrrolo[3,2,1-ij]quinolin-4-one (inhibition of CYP11B1, pH not specified in the publication, temperature not specified in the publication) [Lucas 2011]; 0.000021 mM for 8-[5-(4-methoxyphenyl)pyridin-3-yl]-1,2,5,6-tetrahydro-4H-pyrrolo[3,2,1-ij]quinolin-4-one (inhibition of CYP11B2, pH not specified in the publication, temperature not specified in the publication) [Lucas 2011]; 0.000033 mM for 8-[5-[3-(trifluoromethyl)phenyl]pyridin-3-yl]-1,2,5,6-tetrahydro-4H-pyrrolo[3,2,1-ij]quinolin-4-one (inhibition of CYP11B1, pH not specified in the publication, temperature not specified in the publication) [Lucas 2011]
IC50 in Homo sapiens: 0.000034 mM for 9-[6-(isoquinolin-4-yl)pyridin-3-yl]-2,3,6,7-tetrahydro-1H,5H-pyrido[3,2,1-ij]quinolin-5-one (inhibition of CYP11B2, pH not specified in the publication, temperature not specified in the publication) [Lucas 2011]; 0.00004 mM for 8-[5-(4-fluorophenyl)pyridin-3-yl]-1,2,5,6-tetrahydro-4H-pyrrolo[3,2,1-ij]quinolin-4-one (inhibition of CYP11B2, pH not specified in the publication, temperature not specified in the publication) [Lucas 2011]; 0.000043 mM for 8-[5-(2-fluorophenyl)pyridin-3-yl]-1,2,5,6-tetrahydro-4H-pyrrolo[3,2,1-ij]quinolin-4-one (inhibition of CYP11B2, pH not specified in the publication, temperature not specified in the publication) [Lucas 2011]; 0.000044 mM for 8-[5-(3-hydroxyphenyl)pyridin-3-yl]-1,2,5,6-tetrahydro-4H-pyrrolo[3,2,1-ij]quinolin-4-one (inhibition of CYP11B2, pH not specified in the publication, temperature not specified in the publication) [Lucas 2011]; 0.000056 mM for 8-(pyrimidin-5-yl)-1,2,5,6-tetrahydro-4H-pyrrolo[3,2,1-ij]quinolin-4-one (inhibition of CYP11B1, pH not specified in the publication, temperature not specified in the publication) [Lucas 2011]; 0.000058 mM for 8-(5-phenylpyridin-3-yl)-1,2,5,6-tetrahydro-4H-pyrrolo[3,2,1-ij]-quinolin-4-one (inhibition of CYP11B2, pH not specified in the publication, temperature not specified in the publication) [Lucas 2011]; 0.000089 mM for 8-(1H-imidazol-1-yl)-1,2,5,6-tetrahydro-4H-pyrrolo[3,2,1-ij]quinolin-4-one (inhibition of CYP11B1, pH not specified in the publication, temperature not specified in the publication) [Lucas 2011]; 0.000103 mM for 8-[5-(propan-2-yloxy)pyridin-3-yl]-1,2,5,6-tetrahydro-4H-pyrrolo[3,2,1-ij]quinolin-4-one (inhibition of CYP11B2, pH not specified in the publication, temperature not specified in the publication) [Lucas 2011]; 0.000128 mM for 8-[5-(2-methoxyphenyl)pyridin-3-yl]-1,2,5,6-tetrahydro-4H-pyrrolo[3,2,1-ij]quinolin-4-one (inhibition of CYP11B2, pH not specified in the publication, temperature not specified in the publication) [Lucas 2011]; 0.000141 mM for 8-[5-(trifluoromethyl)pyridin-3-yl]-1,2,5,6-tetrahydro-4H-pyrrolo[3,2,1-ij]quinolin-4-one (inhibition of CYP11B2, pH not specified in the publication, temperature not specified in the publication) [Lucas 2011]; 0.000158 mM for 8-(5-ethoxypyridin-3-yl)-1,2,5,6-tetrahydro-4H-pyrrolo[3,2,1-ij]quinolin-4-one (inhibition of CYP11B2, pH not specified in the publication, temperature not specified in the publication) [Lucas 2011]; 0.000183 mM for 8-[5-(2,5-difluorophenyl)pyridin-3-yl]-1,2,5,6-tetrahydro-4H-pyrrolo[3,2,1-ij]quinolin-4-one (inhibition of CYP11B2, pH not specified in the publication, temperature not specified in the publication) [Lucas 2011]
IC50 in Homo sapiens: 0.000247 mM for 8-(5-methoxypyridin-3-yl)-1,2,5,6-tetrahydro-4H-pyrrolo[3,2,1-ij]quinolin-4-one (inhibition of CYP11B2, pH not specified in the publication, temperature not specified in the publication) [Lucas 2011]; 0.000333 mM for 8-(pyridin-3-yl)-1,2,5,6-tetrahydro-4H-pyrrolo[3,2,1-ij]quinoline-4-thione (inhibition of CYP11B2, pH not specified in the publication, temperature not specified in the publication) [Lucas 2011]; 0.00049 mM for 8-[5-(3-fluorophenyl)pyridin-3-yl]-1,2,5,6-tetrahydro-4H-pyrrolo[3,2,1-ij]quinolin-4-one (inhibition of CYP11B2, pH not specified in the publication, temperature not specified in the publication) [Lucas 2011]; 0.000496 mM for 8-[5-(3,4-difluorophenyl)pyridin-3-yl]-1,2,5,6-tetrahydro-4H-pyrrolo[3,2,1-ij]quinolin-4-one (inhibition of CYP11B2, pH not specified in the publication, temperature not specified in the publication) [Lucas 2011]; 0.000545 mM for 9-(5-methoxypyridin-3-yl)-2,3,6,7-tetrahydro-1H,5H-pyrido[3,2,1-ij]quinolin-5-one (inhibition of CYP11B2, pH not specified in the publication, temperature not specified in the publication) [Lucas 2011]; 0.000715 mM for 8-(pyridin-3-yl)-1,2,5,6-tetrahydro-4H-pyrrolo[3,2,1-ij]quinolin-4-one (inhibition of CYP11B2, pH not specified in the publication, temperature not specified in the publication) [Lucas 2011]; 0.001288 mM for 8-(5-fluoropyridin-3-yl)-1,2,5,6-tetrahydro-4H-pyrrolo[3,2,1-ij]quinolin-4-one (inhibition of CYP11B2, pH not specified in the publication, temperature not specified in the publication) [Lucas 2011]; 0.001374 mM for 8-[5-(3-methoxyphenyl)pyridin-3-yl]-1,2,5,6-tetrahydro-4H-pyrrolo[3,2,1-ij]quinolin-4-one (inhibition of CYP11B2, pH not specified in the publication, temperature not specified in the publication) [Lucas 2011]; 0.001748 mM for 8-[5-(3,5-difluorophenyl)pyridin-3-yl]-1,2,5,6-tetrahydro-4H-pyrrolo[3,2,1-ij]quinolin-4-one (inhibition of CYP11B2, pH not specified in the publication, temperature not specified in the publication) [Lucas 2011]; 0.002045 mM for 8-(5-hydroxypyridin-3-yl)-1,2,5,6-tetrahydro-4H-pyrrolo[3,2,1-ij]quinolin-4-one (inhibition of CYP11B2, pH not specified in the publication, temperature not specified in the publication) [Lucas 2011]; 0.002058 mM for 8-[5-[3-(trifluoromethoxy)phenyl]pyridin-3-yl]-1,2,5,6-tetrahydro-4H-pyrrolo[3,2,1-ij]quinolin-4-one (inhibition of CYP11B2, pH not specified in the publication, temperature not specified in the publication) [Lucas 2011]; 0.002077 mM for 8-(1H-imidazol-1-yl)-1,2,5,6-tetrahydro-4H-pyrrolo[3,2,1-ij]quinolin-4-one (inhibition of CYP11B2, pH not specified in the publication, temperature not specified in the publication) [Lucas 2011]
IC50 in Homo sapiens: 0.002296 mM for 9-(pyridin-3-yl)-1,2,6,7-tetrahydro-5H-pyrido[ 3,2,1-ij]quinolin-3-one (inhibition of CYP11B2, pH not specified in the publication, temperature not specified in the publication) [Lucas 2011]; 0.004646 mM for 8-[5-[3-(trifluoromethyl)phenyl]pyridin-3-yl]-1,2,5,6-tetrahydro-4H-pyrrolo[3,2,1-ij]quinolin-4-one (inhibition of CYP11B2, pH not specified in the publication, temperature not specified in the publication) [Lucas 2011]; 0.02855 mM for 8-(pyrimidin-5-yl)-1,2,5,6-tetrahydro-4H-pyrrolo[3,2,1-ij]quinolin-4-one (inhibition of CYP11B2, pH not specified in the publication, temperature not specified in the publication) [Lucas 2011]; 0.000623 mM for epoxiconazole (pH and temperature not specified in the publication) [Akram 2019]
KM in Homo sapiens: kinetics [Zoellner 2008]; 0.002 mM for adrenal ferredoxin (pH 7.4, recombinant enzyme, with 11-deoxycorticosterone as substrate) [Zoellner 2008]; 0.0024 mM for adrenal ferredoxin (pH 7.4, recombinant enzyme, with 11-deoxycortisol as substrate) [Zoellner 2008]; 0.18 mM for 11-deoxycorticosterone (pH 7.4, recombinant enzyme) [Zoellner 2008]; 0.338 mM for 11-deoxycortisol (pH 7.4, recombinant enzyme) [Zoellner 2008]; steady-state kinetics, overview [Hobler 2012]
kcat in Homo sapiens: 0.167 s-1 for 11-deoxycortisol (pH 7.4, recombinant enzyme) [Zoellner 2008]; 0.85 s-1 for 11-deoxycorticosterone (pH 7.4, recombinant enzyme) [Zoellner 2008]; 1 s-1 for adrenal ferredoxin (pH 7.4, recombinant enzyme, with 11-deoxycorticosterone as substrate) [Zoellner 2008]; 1.48 s-1 for adrenal ferredoxin (pH 7.4, recombinant enzyme, with 11-deoxycortisol as substrate) [Zoellner 2008]
Specific activity in Homo sapiens: urinary steroid profiling of halpotype mutants [Ganapathipillai 2005]; urinary steroid analyses [Imrie 2006]; 0.0198 µmol/min/mg (purified recombinant enzyme) [Zoellner 2008]
Function in Homo sapiens: metabolism (CYP11B1 is a key enzyme in the biosynthesis of cortisol. CYP11B2 catalyzes the last three steps of aldosterone biosynthesis) [Adams 2010]; steroid 11beta-hydroxylase, CYP11B1, deficiency, i.e. 11OHD, is the second most common form of congenital adrenal hyperplasia. Cases of nonclassic 11OHD are rare compared with the incidence of nonclassic 21-hydroxylase deficiency, genotypes and phenotypes, overview [Parajes 2010]; physiological function (steroid 11beta-hydroxylase converts 11-deoxycortisol and 11-deoxycorticosterone to cortisol and corticosterone, respectively) [Parajes 2010]; metabolism (aldosterone synthase, CYP11B2, is the key enzyme of mineralocorticoid biosynthesis and its malfunction is involved in hyperaldosteronism, congestive heart failure, and myocardial fibrosis) [Lucas 2011]; metabolism (very-low-density lipoprotein mediates transcriptional upregulation of aldosterone synthase in human adrenocortical cells through multiple signaling pathways, e.g. partially through scavenger receptor class B type I. Aldosterone, apart from its role in fluid and electrolyte homeostasis, is implicated in insulin resistance and myocardial fibrosis. Impact of VLDL as a potential risk factor for aldosterone-mediated cardiovascular injury in diabetes mellitus, intracellular mechanism, overview) [Saha 2012]; metabolism (human aldosterone synthase is responsible for the biosynthesis of aldosterone from 11-deoxycorticosterone in a sequential three-step reaction with two intermediates, corticosterone and 18-hydroxycorticosterone) [Hobler 2012]; homology modeling and molecular docking of CYP11B2, overview [Hobler 2012]; evolution (although the active site pocket is lined by identical residues between CYP11B isoforms, most of the divergent residues that confer additional 18-oxidase activity of aldosterone synthase are located in the I-helix, vicinity of the O2 activation path and loops around the H-helix, affecting an egress channel closure required for retaining intermediates in the active site) [Strushkevich 2013]; a hydrophobic cavity with specific features is associated with corticosteroid recognition, substrate binding mode, overview [Strushkevich 2013]; physiological function (aldosterone synthase, CYP11B2, is the sole enzyme responsible for the production of aldosterone in humans) [Strushkevich 2013]; malfunction (overproduction of aldosterone in the adrenal gland can lead to hypertension, a major cause of heart disease and stroke) [Adams 2012]
Function in Homo sapiens: N-terminal 26 amino acids of the enzyme target cargo protein DHFR to the mitochondria [Adams 2012]; physiological function (aldosterone synthase regulates blood volume by synthesizing the mineralocorticoid aldosterone. Subcellular mechanisms of enzyme localization relate to production of aldosterone and reveal a rapid, promoter-independent regulation of aldosterone production) [Adams 2012]; malfunction (familial hyperaldosteronism type I is caused by the unequal recombination between the 11beta-hydroxylase CYP11B1 and aldosterone synthase CYP11B2 genes, resulting in the generation of a CYP11B1/B2 chimeric gene and abnormal adrenal aldosterone production, which leads to severe hypertension and an elevated frequency of stroke at a young age) [Vecchiola 2013]; molecular modelling of CYP11B1 and CYP11B1/B2 chimeric proteins and steroids docking, overview [Vecchiola 2013]; physiological function (progesterone might regulate the 11beta-hydroxylase CYP11B1 and aldosterone synthase CYP11B2 enzymatic activities and contribute to the decay of aldosterone synthase activity in CYP11B1/B2 chimeric gene-positive patients. This regulatory mechanism of progesterone action might be involved in protecting pregnant women with FH-1 against hypertension) [Vecchiola 2013]; evolution (the enzyme belongs to the cytochrome P450 (CYP) family) [Akram 2019]; malfunction (disruption of the enzye activity and the synthesis of cortisol by exogenous chemicals can contribute to cardio-metabolic diseases, chronic kidney disease, osteoporosis, and immune-related disorders) [Akram 2019]; malfunction (disruption of the enzyme activity and the synthesis of aldosterone by exogenous chemicals can contribute to cardio-metabolic diseases, chronic kidney disease, osteoporosis, and immune-related disorders. Inhibition of CYP11B2 in normal individuals can result in life-threatening hyponatremia, hyperkalemia, and postural hypotension. The most severe form is observed in patients with genetic defects) [Akram 2019]; metabolism (the synthesis of cortisol underlies feedback regulation via adrenocorticotrophic hormone (ACTH), which is secreted by the anterior pituitary gland) [Akram 2019]; physiological function (the enzyme catalyzes the rate-limiting step in the synthesis of cortisol by 11beta-oxidation of 11-deoxycortisol in the zona fasciculata of the adrenal cortex. Cortisol is produced when circulating glucose levels drop and under situations of stress. Furthermore, cortisol acts as an intrinsic immune-modulatory agent with an essential role in inflammation. It also regulates developmental and metabolic processes in the body) [Akram 2019]
Function in Homo sapiens: physiological function (aldosterone synthase (CYP11B2) is mainly located in mitochondria in the zona glomerulosa of the adrenal cortex, requires NADPH as a cofactor, and catalyzes three steps in the synthesis of aldosterone. First, it hydroxylates DOC at the 11beta-position to corticosterone, second, it hydroxylates corticosterone at position 18 to form 18-hydroxycorticosterone, and third, it oxidizes this metabolite at position 18 to generate aldosterone. Aldosterone is the major mineralocorticoid controlling the reabsorption of Na+ and the excretion of K+ by activating mineralocorticoid receptors (MR) in the distal convoluted tubules and the cortical collecting ducts of the nephron. It maintains plasma volume and regulates atrial blood pressure) [Akram 2019]
Expression in Homo sapiens: up-regulated (native very-low-density lipoprotein as well as glycoxidized VLDL, but not oxidized VLDL, mediate transcriptional upregulation of aldosterone synthase in human adrenocortical cells through multiple signaling pathways, e.g. partially through scavenger receptor class B type I. Very-low-density lipoprotein , irrespective of modification, presumably recruits PKA, ERK1/2 and Jak-2 for steroid hormone release through modulation of Cyp11B2 mRNA level) [Saha 2012]; up-regulated (stimulation of enzyme expression by the renin-angiotensin system, which takes 12 h to reach full effect, and then 24 h to subside) [Adams 2012]
Localisation in Homo sapiens: mitochondrion [Denner 1995, Kuribayashi 2005, Hobler 2012, Akram 2019]; mitochondrion (CYP11B2) [Lucas 2011]; mitochondrial inner membrane [Adams 2012]; mitochondrial intermembrane space [Adams 2012]; mitochondrion (the precursor form of the enzyme translocates into the matrix of the mitochondria, where it undergoes cleavage by mitochondrial processing peptidase to a mature form of approximately 54 kDa. Mature enzyme seems to translocate across the inner mitochondrial membrane a second time to finally reside in the intermembrane space) [Adams 2012]
Source tissue in Homo sapiens: adrenal gland [Denner 1995, Ulmschneider 2006, Lin 2006, Kuribayashi 2005, Barr 2006, Keavney 2005, Ganapathipillai 2005, Mueller-Vieira 2005, Riedl 2008, LaSala 2009, van Rooyen 2018]; V79MZh11B2 cell [Ulmschneider 2006]; enzyme expression analysis [Lin 2006]; zona fasciculata (CYP11B1 expression) [Kuribayashi 2005]; zona reticulata (CYP11B1 expression) [Kuribayashi 2005]; NCI-H295R cell (adrenocortical tumor cell line) [Mueller-Vieira 2005]; adrenal gland (zona fasiculata) [Zoellner 2008]; adrenal gland (zona fasciculata in the adrenal cortex) [Nimkarn 2008]; adrenal gland (zona glomerulosa) [Zhao 2008]; zona glomerulosa (cells of the adrenal gland express CYP11B2) [Adams 2010]; adrenal gland (CYP11B2) [Lucas 2011]; zona glomerulosa (CYP11B2) [Lucas 2011]; adrenal cortex [Saha 2012, Akram 2019]; adrenocortical carcinoma cell [Saha 2012]; NCI-H295R cell [Saha 2012, Akram 2019]; adrenal cortex steroidogenic cell (isolated mitochondria from human NCI-H295 adrenal cells) [Adams 2012]; MA-10 cell [Adams 2012]; NCI-H295 cell [Adams 2012]; zona fasciculata [Akram 2019]; zona glomerulosa [Akram 2019]
Variants in Homo sapiens: the -344 T/C promoter polymorphism of CYP11B2 is involved in diabetic nephropathy, analysis of allele and genotype distributions and frequencies of the CYP11B2 -344T/C polymorphism [Lajer 2006]; G314R/Q43R/V386A (naturally occuring mutant isolated from a patient with adrenal hyperplasia, gene structure, overview, CYP11B1 deficiency is caused by compound heterozygosity for mutation G314R of one CYP11B1 allele, and a chimeric CYP11B2/CYP11B1 in the other allele, the PSV11 beta2-beta1 chimera dioes not have 18-hydroxylase/oxidase activity, but shows 11beta-hydroxylase activity) [Kuribayashi 2005]; L489S (naturally occuring mutation from homozygous patients, non-classical congenital adrenal hyperplasia clinical phenotype, that cosegregates, with early pubic hair development and infertility, genotyping and phenotyping of a Turkish family) [Peters 2007]; A1859G (naturally occuring polymorphisms at positions 1889 and 1859 in hypertensive patients, overview) [Barr 2006]; A1889G (naturally occuring polymorphisms at positions 1889 and 1859 in hypertensive patients, overview) [Barr 2006]; genetic variation at the locus encompassing 11-beta hydroxylase and aldosterone synthase accounts for heritability in cortisol precursor 11-deoxycortisol urinary metabolite excretion, genotyping, linkages of polymorphisms in CYP11B1, at exon1, intron 3, and exon 8, and CYP11B2, phenotypes, overview [Keavney 2005]; CYP11B2-CYP11B1 haplotypes associate with decreased 11beta-hydroxylase activity, CwtCG and TconvGTA haplotype genotyping, phenotypes, overview [Ganapathipillai 2005]; L299P (naturally occuring missense mutations involved in development of congenital adrenal hyperplasia due to enzyme deficiency, the L299P mutation causes a change in the position of the I helix relative to the heme group, multisteroid analysis and phenotype, overview, the mutant enzymes shows 1.2% of wild-type activity with 11-deoxycortisol) [Krone 2005]; isolation of a narually occuring in-frame 3-bp deletion, DELTAF438, in the CYP11B gene, that is involved in development of congenital adrenal hyperplasia due to enzyme deficiency, the DELTAF438 mutation results in a steric disarrangement of the heme group relative to the enzyme, the mutant is inactive, phenotype, overview, molecular modeling of insertional and deletion mutations [Krone 2005]; W116C (naturally occuring missense mutations involved in development of congenital adrenal hyperplasia due to enzyme deficiency, the W116C mutation influences the conformational change of the 11-hydroxylase protein necessary for substrate access and product release, multisteroid analysis and phenotype, overview, the mutant enzymes shows 2.9% of wild-type activity with 11-deoxycortisol) [Krone 2005]

Enzyme: EC 1.14.15.4: steroid 11beta-monooxygenase.

References:
[Denner 1995] Denner, K.; Vogel, R.; Schmalix, W.; Doehmer, J.; Bernhardt, R. Cloning and stable expression of the human mitochondrial cytochrome P45011B1 cDNA in V79 Chinese hamster cells and their application for testing of potential inhibitors (1995), Pharmacogenetics, 5, 89-96.
[Ulmschneider 2006] Ulmschneider, S.; Negri, M.; Voets, M.; Hartmann, R.W. Development and evaluation of a pharmacophore model for inhibitors of aldosterone synthase (CYP11B2) (2006), Bioorg. Med. Chem. Lett., 16, 25-30.
[Lajer 2006] Lajer, M.; Schjoedt, K.J.; Jacobsen, P.; Tarnow, L.; Parving, H.H. Aldosterone synthase (CYP11B2) -344T/C polymorphism is not associated with the initiation and progression of diabetic nephropathy in Caucasian Type 1 diabetic patients (2006), Diabet. Med., 23, 675-680.
[Lin 2006] Lin, T.C.; Chien, S.C.; Hsu, P.C.; Li, L.A. Mechanistic study of polychlorinated biphenyl 126-induced CYP11B1 and CYP11B2 up-regulation (2006), Endocrinology, 147, 1536-1544.
[Kuribayashi 2005] Kuribayashi, I.; Nomoto, S.; Massa, G.; Oostdijk, W.; Wit, J.M.; Wolffenbuttel, B.H.; Shizuta, Y.; Honke, K. Steroid 11-beta-hydroxylase deficiency caused by compound heterozygosity for a novel mutation, p.G314R, in one CYP11B1 allele, and a chimeric CYP11B2/CYP11B1 in the other allele (2005), Horm. Res., 63, 284-293.
[Peters 2007] Peters, C.J.; Nugent, T.; Perry, L.A.; Davies, K.; Morel, Y.; Drake, W.M.; Savage, M.O.; Johnston, L.B. Cosegregation of a novel homozygous CYP11B1 mutation with the phenotype of non-classical congenital adrenal hyperplasia in a consanguineous family (2007), Horm. Res., 67, 189-193.
[Barr 2006] Barr, M.; MacKenzie, S.M.; Friel, E.C.; Holloway, C.D.; Wilkinson, D.M.; Brain, N.J.; Ingram, M.C.; Fraser, R.; Brown, M.; Samani, N.J.; Caulfield, M.; Munroe, P.B.; Farrall, M.; Webster, J.; Clayton, D.; Dominiczak, A.F.; Connell, J.M.; Davies, E. Polymorphic variation in the 11beta-hydroxylase gene associates with reduced 11-hydroxylase efficiency (2006), Hypertension, 49, 113-119.
[Keavney 2005] Keavney, B.; Mayosi, B.; Gaukrodger, N.; Imrie, H.; Baker, M.; Fraser, R.; Ingram, M.; Watkins, H.; Farrall, M.; Davies, E.; Connell, J. Genetic variation at the locus encompassing 11-beta hydroxylase and aldosterone synthase accounts for heritability in cortisol precursor (11-deoxycortisol) urinary metabolite excretion (2005), J. Clin. Endocrinol. Metab., 90, 1072-1077.
[Ganapathipillai 2005] Ganapathipillai, S.; Laval, G.; Hoffmann, I.S.; Castejon, A.M.; Nicod, J.; Dick, B.; Frey, F.J.; Frey, B.M.; Cubeddu, L.X.; Ferrari, P. CYP11B2-CYP11B1 haplotypes associated with decreased 11beta-hydroxylase activity (2005), J. Clin. Endocrinol. Metab., 90, 1220-1225.
[Krone 2005] Krone, N.; Riepe, F.G.; Goetze, D.; Korsch, E.; Rister, M.; Commentz, J.; Partsch, C.J.; Groetzinger, J.; Peter, M.; Sippell, W.G. Congenital adrenal hyperplasia due to 11-hydroxylase deficiency: functional characterization of two novel point mutations and a three-base pair deletion in the CYP11B1 gene (2005), J. Clin. Endocrinol. Metab., 90, 3724-3730.
[Imrie 2006] Imrie, H.; Freel, M.; Mayosi, B.M.; Davies, E.; Fraser, R.; Ingram, M.; Cordell, H.J.; Farrall, M.; Avery, P.J.; Watkins, H.; Keavney, B.; Connell, J.M. Association between aldosterone production and variation in the 11beta-hydroxylase (CYP11B1) gene (2006), J. Clin. Endocrinol. Metab., 91, 5051-5056.
[Mueller-Vieira 2005] Mueller-Vieira, U.; Angotti, M.; Hartmann, R.W. The adrenocortical tumor cell line NCI-H295R as an in vitro screening system for the evaluation of CYP11B2 (aldosterone synthase) and CYP11B1 (steroid-11beta-hydroxylase) inhibitors (2005), J. Steroid Biochem. Mol. Biol., 96, 259-270.
[Zoellner 2008] Zoellner, A.; Kagawa, N.; Waterman, M.R.; Nonaka, Y.; Takio, K.; Shiro, Y.; Hannemann, F.; Bernhardt, R. Purification and functional characterization of human 11beta hydroxylase expressed in Escherichia coli (2008), FEBS J., 275, 799-810.
[Riedl 2008] Riedl, S.; Nguyen, H.H.; Clausmeyer, S.; Schulze, E.; Waldhauser, F.; Bernhardt, R. A homozygous L299P mutation in the CYP11B1 gene leads to complete virilization in 46,XX individuals with 11-beta-hydroxylase deficiency (2008), Horm. Res., 70, 145-149.
[Nimkarn 2008] Nimkarn, S.; New, M.I. Steroid 11beta-hydroxylase deficiency congenital adrenal hyperplasia (2008), Trends Endocrinol. Metab., 19, 96-99.
[Zhao 2008] Zhao, L.Q.; Han, S.; Tian, H.M. Progress in molecular-genetic studies on congenital adrenal hyperplasia due to 11beta-hydroxylase deficiency (2008), World J. Pediatr., 4, 85-90.
[LaSala 2009] LaSala, D.; Shibanaka, Y.; Jeng, A.Y. Coexpression of CYP11B2 or CYP11B1 with adrenodoxin and adrenodoxin reductase for assessing the potency and selectivity of aldosterone synthase inhibitors (2009), Anal. Biochem., 394, 56-61.
[Adams 2010] Adams, C.M.; Hu, C.W.; Jeng, A.Y.; Karki, R.; Ksander, G.; Lasala, D.; Leung-Chu, J.; Liang, G.; Liu, Q.; Meredith, E.; Rao, C.; Rigel, D.F.; Shi, J.; Smith, S.; Springer, C.; Zhang, C. The discovery of potent inhibitors of aldosterone synthase that exhibit selectivity over 11-beta-hydroxylase (2010), Bioorg. Med. Chem. Lett., 20, 4324-4327.
[Parajes 2010] Parajes, S.; Loidi, L.; Reisch, N.; Dhir, V.; Rose, I.T.; Hampel, R.; Quinkler, M.; Conway, G.S.; Castro-Feijoo, L.; Araujo-Vilar, D.; Pombo, M.; Dominguez, F.; Williams, E.L.; Cole, T.R.; Kirk, J.M.; Kaminsky, E.; Rumsby, G.; Arlt, W.; Krone, N. Functional consequences of seven novel mutations in the CYP11B1 gene: four mutations associated with nonclassic and three mutations causing classic 11beta-hydroxylase deficiency (2010), J. Clin. Endocrinol. Metab., 95, 779-788.
[Roumen 2010] Roumen, L.; Peeters, J.W.; Emmen, J.M.; Beugels, I.P.; Custers, E.M.; de Gooyer, M.; Plate, R.; Pieterse, K.; Hilbers, P.A.; Smits, J.F.; Vekemans, J.A.; Leysen, D.; Ottenheijm, H.C.; Janssen, H.M.; Hermans, J.J. Synthesis, biological evaluation, and molecular modeling of 1-benzyl-1H-imidazoles as selective inhibitors of aldosterone synthase (CYP11B2) (2010), J. Med. Chem., 53, 1712-1725.
[Lucas 2011] Lucas, S.; Negri, M.; Heim, R.; Zimmer, C.; Hartmann, R.W. Fine-tuning the selectivity of aldosterone synthase inhibitors: structure-activity and structure-selectivity insights from studies of heteroaryl substituted 1,2,5,6-tetrahydropyrrolo[3,2,1-ij]quinolin-4-one derivatives (2011), J. Med. Chem., 54, 2307-2319.
[Saha 2012] Saha, S.; Bornstein, S.R.; Graessler, J.; Kopprasch, S. Very-low-density lipoprotein mediates transcriptional regulation of aldosterone synthase in human adrenocortical cells through multiple signaling pathways (2012), Cell Tissue Res., 348, 71-80.
[Hobler 2012] Hobler, A.; Kagawa, N.; Hutter, M.C.; Hartmann, M.F.; Wudy, S.A.; Hannemann, F.; Bernhardt, R. Human aldosterone synthase: recombinant expression in E. coli and purification enables a detailed biochemical analysis of the protein on the molecular level (2012), J. Steroid Biochem. Mol. Biol., 132, 57-65.
[Strushkevich 2013] Strushkevich, N.; Gilep, A.A.; Shen, L.; Arrowsmith, C.H.; Edwards, A.M.; Usanov, S.A.; Park, H.W. Structural insights into aldosterone synthase substrate specificity and targeted inhibition (2013), Mol. Endocrinol., 27, 315-324.
[Adams 2012] Adams, B.P.; Bose, H.S. Alteration in accumulated aldosterone synthesis as a result of N-terminal cleavage of aldosterone synthase (2012), Mol. Pharmacol., 81, 465-474.
[Vecchiola 2013] Vecchiola, A.; Lagos, C.F.; Fuentes, C.A.; Allende, F.; Campino, C.; Valdivia, C.; Tapia-Castillo, A.; Ogishima, T.; Mukai, K.; Owen, G.; Solari, S.; Carvajal, C.A.; Fardella, C.E. Different effects of progesterone and estradiol on chimeric and wild type aldosterone synthase in vitro (2013), Reprod. Biol. Endocrinol., 11, 76.
[van Rooyen 2018] van Rooyen, D.; Gent, R.; Barnard, L.; Swart, A.C. The in vitro metabolism of 11beta-hydroxyprogesterone and 11-ketoprogesterone to 11-ketodihydrotestosterone in the backdoor pathway (2018), J. Steroid Biochem. Mol. Biol., 178, 203-212 .
[Akram 2019] Akram, M.; Patt, M.; Kaserer, T.; Temml, V.; Waratchareeyakul, W.; Kratschmar, D.V.; Haupenthal, J.; Hartmann, R.W.; Odermatt, A.; Schuster, D. Identification of the fungicide epoxiconazole by virtual screening and biological assessment as inhibitor of human 11beta-hydroxylase and aldosterone synthase (2019), J. Steroid Biochem. Mol. Biol., 192, 105358.